Other reactions (part 20 of 36)

ModelSEED model template for mycobacteria. Each reaction is followed by the functional roles that bring it into a model.

H+ + F- + 4-Carboxymethylenebut-2-en-4-olide <=> 5-Fluoromuconolactone (rxn20872; gapfilling)
NADPH + O2 + H+ + 2-Chlorophenol => H2O + NADP + 3-Chlorocatechol (rxn20873; gapfilling)
NADPH + O2 + H+ + 3-Chlorophenol => H2O + NADP + 3-Chlorocatechol (rxn20874; gapfilling)
NADPH + O2 + H+ + 3-Chlorophenol => H2O + NADP + 4-Chlorocatechol (rxn20875; gapfilling)
O2 + H+ + FADH2 + 2,4,5-Trichlorophenol <=> H2O + FAD + Cl- + 2,5-Dichlorohydroquinone (rxn20878; gapfilling)
O2 + FADH2 + 2,5-DCHQ <=> H2O + FAD + 2 H+ + Cl- + 5-chlorohydroxyquinone (rxn20879; gapfilling)
Alkanes <=> Secondary-Alcohols (rxn20883; gapfilling)
Secondary-Alcohols <=> 2 H+ + LONG-CHAIN-KETONE (rxn20885; gapfilling)
2-hydroxy-5-chloromuconate <=> 2-oxopent-5-chloro-3-enoate (rxn20887; gapfilling)
H+ + 2-oxopent-5-chloro-3-enoate => CO2 + 2-oxo-5-chloro-4-pentenoate (rxn20888; gapfilling)
Malonyl-CoA + Fatty-Acyl-CoA <=> CoA + CO2 + VERY-LONG-CHAIN-FATTY-ACYL-COA (rxn20890; gapfilling)
H2O + 2-oxo-5-chloro-4-pentenoate => 5-chloro-4-hydroxy-2-oxopentanoate (rxn20891; gapfilling)
H+ + (3Z)-2-oxohex-3-enedioate => CO2 + 2-keto-4-pentenoate (rxn20892; gapfilling)
O2 + 3-Chlorocatechol => H+ + 5-chlorocarbonyl-2-hydroxy-penta-2,4-dienate (rxn20893; gapfilling)
H2O + 5-chlorocarbonyl-2-hydroxy-penta-2,4-dienate <=> 2 H+ + Cl- + 2-Hydroxymuconate (rxn20894; gapfilling)
O2 + 3-chlorobenzoate + Donor-H2 <=> Acceptor + 1-carboxy-3-chloro-4,5-dihydroxycyclohexa-2,6-diene (rxn20895; gapfilling)
O2 + 3-chlorobenzoate + Donor-H2 <=> Acceptor + 1-carboxy-3-chloro-3,4-dihydroxycyclohexa-1,5-diene (rxn20896; gapfilling)
NAD + 1-carboxy-3-chloro-4,5-dihydroxycyclohexa-2,6-diene => NADH + H+ + 5-chloro-3,4-dihydroxybenzoate (rxn20897; gapfilling)
O2 + 5-chloro-3,4-dihydroxybenzoate => H+ + 6-chloro-2-hydroxy-4-carboxymuconate-6-semialdehyde (rxn20899; gapfilling)
6-chloro-2-hydroxy-4-carboxymuconate-6-semialdehyde <=> H+ + Cl- + 2-Pyrone-4,6-dicarboxylate (rxn20900; gapfilling)
3,4-dichlorobenzoate-cis-4,5-diol <=> H+ + Cl- + 5-chloro-3,4-dihydroxybenzoate (rxn20902; gapfilling)
ATP + Glycine + Indoleacetate => PPi + AMP + H+ + IAA-Gly (rxn20903; gapfilling)
ATP + L-Isoleucine + Indoleacetate => PPi + AMP + H+ + IAA-Ile (rxn20904; gapfilling)
ATP + L-Methionine + Indoleacetate => PPi + AMP + H+ + IAA-Met (rxn20905; gapfilling)
ATP + L-Tyrosine + Indoleacetate => PPi + AMP + H+ + IAA-Tyr (rxn20906; gapfilling)
ATP + L-Tryptophan + Indoleacetate => PPi + AMP + H+ + IAA-Trp (rxn20907; gapfilling)
ATP + L-Proline + Indoleacetate => PPi + AMP + H+ + IAA-Pro (rxn20908; gapfilling)
O2 + 2 H+ + SALC => H2O + Gentisate (rxn20919; gapfilling)
H2O + Maleylpyruvate => Pyruvate + H+ + Maleate (rxn20920; gapfilling)
H2O + 3-chlorobenzoate <=> H+ + Cl- + 3-Hydroxybenzoate (rxn20921; gapfilling)
H2O + O2 + N1,N12-Diacetylspermine => H2O2 + N1-Acetylspermidine + 3-Acetamidopropanal (rxn20933; gapfilling)
Glycerol-3-phosphate + Acyl-[acyl-carrier protein] <=> ACP + ACYL-SN-GLYCEROL-3P (rxn20934; gapfilling)
H2O + O2 + N1-Acetylspermine => H2O2 + 1,3-Propanediamine + 10-oxo-5,9-diazaundecanal (rxn20938; gapfilling)
H2O2 + H+ + I- + Thyroglobulin-L-tyrosines <=> 2 H2O + Thyroglobulin-3-iodotyrosines (rxn20940; gapfilling)
H2O2 + H+ + I- + Thyroglobulin-3-iodotyrosines <=> 2 H2O + Thyroglobulin-3-5-diiodotyrosines (rxn20942; gapfilling)
H2O2 + 2 Thyroglobulin-3-5-diiodotyrosines <=> 2 H2O + H+ + Thyroglobulin-L-thyroxines + Thyroglobulin-aminoacrylates (rxn20946; gapfilling)
Farnesyldiphosphate => PPi + 2 H+ + CPD-11391 (rxn20953; gapfilling)
Farnesyldiphosphate => PPi + beta-patchoulene (rxn20956; gapfilling)
Farnesyldiphosphate <=> PPi + gamma-patchoulene (rxn20957; gapfilling)
Farnesyldiphosphate <=> PPi + alpha-patchoulene (rxn20958; gapfilling)
T3 + Donor-H2 <=> H+ + I- + Acceptor + 2-amino-3-[4-(4-hydroxy-3-iodophenoxy)-3-iodophenyl]propanoic acid (rxn20962; gapfilling)
T3 <=> 3,3',5-triiodothyroacetate (rxn20970; gapfilling)
3-phosphoadenylylsulfate + T3 => Adenosine 3-5-bisphosphate + H+ + (2S)-2-amino-3-{3,5-diiodo-4-[3-iodo-4-(sulfooxy)phenoxy]phenyl}propanoic acid (rxn20974; gapfilling)
UDPglucuronate + TA4 <=> UDP + H+ + tetraiodothyroacetate ether glucuronide (rxn20975; gapfilling)
UDPglucuronate + TA4 => UDP + tetraiodothyroacetate ester glucuronide (rxn20977; gapfilling)
UDPglucuronate + 3,3',5-triiodothyroacetate => UDP + triiodothyroacetate ester glucuronide (rxn20979; gapfilling)
UDPglucuronate + 3,3',5-triiodothyroacetate <=> UDP + H+ + triiodothyroacetate ether glucuronide (rxn20981; gapfilling)
H+ + Farnesylfarnesylgeraniol + 1,4-Dihydroxy-6-naphthoate => CO2 + PPi + 2-Demethylmenaquinol 8 (rxn20985; gapfilling)
2 NADPH + O2 + Oleate => H2O + 2 NADP + 18-Hydroxyoleate (rxn20987; gapfilling)
L-Serine + Lecithin <=> Choline + L-1-PHOSPHATIDYL-SERINE (rxn20991; gapfilling)
Glucose-1-phosphate <=> beta-D-Glucose 1-phosphate (rxn20993; gapfilling)
18-Hydroxyoleate + A-LIPID-HYDROPEROXIDE <=> 9,10-Epoxy-18-hydroxystearate + Alcohols (rxn20994; gapfilling)
Rhodopin + Acceptor <=> 1'-Hydroxy-gamma-carotene + Donor-H2 (rxn20997; gapfilling)
H2O + 1'-Hydroxy-gamma-carotene <=> 4 H+ + plectaniaxanthin (rxn20998; gapfilling)
H2O + plectaniaxanthin <=> 2 H+ + Myxol (rxn20999; gapfilling)
H2O + myxol-2' fucoside => L-Fucose + Myxol (rxn21000; gapfilling)
beta-Carotene => 4 H+ + beta,chi-carotene (rxn21001; gapfilling)
beta,chi-carotene => 4 H+ + chi,chi-carotene (rxn21002; gapfilling)
H2O + chi,chi-carotene <=> 2 H+ + 18-hydroxy-chi,chi-carotene (rxn21004; gapfilling)
H2O + 18-hydroxy-chi,chi-carotene => 5 H+ + chi,chi-caroten-18-oate (rxn21005; gapfilling)
H2O + chi,chi-caroten-18-oate <=> 2 H+ + 18'-hydroxy-chi,chi-caroten-18-oate (rxn21006; gapfilling)
H2O + 18'-hydroxy-chi,chi-caroten-18-oate => 5 H+ + chi,chi-caroten-18,18'-dioate (rxn21007; gapfilling)
2 H+ + Malonyl-acyl-carrierprotein- + Cis-Delta5-dodecenoyl-ACPs <=> CO2 + ACP + 3-oxo-cis-D7-tetradecenoyl-ACPs (rxn21008; gapfilling)
NADPH + 3-oxo-cis-D7-tetradecenoyl-ACPs <=> NADP + H+ + 3-hydroxy-cis-D7-tetraecenoyl-ACPs (rxn21009; gapfilling)
3-hydroxy-cis-D7-tetraecenoyl-ACPs <=> H2O + Trans-D3-cis-D7-tetradecenoyl-ACPs (rxn21010; gapfilling)
NADPH + H+ + Trans-D3-cis-D7-tetradecenoyl-ACPs <=> NADP + Cis-Delta7-tetradecenoyl-ACPs (rxn21011; gapfilling)
2 H+ + Malonyl-acyl-carrierprotein- + Cis-Delta7-tetradecenoyl-ACPs <=> CO2 + ACP + 3-oxo-cis-D9-hexadecenoyl-ACPs (rxn21012; gapfilling)
NADPH + 3-oxo-cis-D9-hexadecenoyl-ACPs <=> NADP + 3-hydroxy-cis-D9-hexaecenoyl-ACPs (rxn21013; gapfilling)
3-hydroxy-cis-D9-hexaecenoyl-ACPs <=> H2O + Trans-D3-cis-D9-hexadecenoyl-ACPs (rxn21014; gapfilling)
NADPH + 3 H+ + Trans-D3-cis-D9-hexadecenoyl-ACPs <=> NADP + Palmitoleoyl-ACPs (rxn21015; gapfilling)
H2O + 16:1-delta9-CoA => CoA + H+ + Palmitoleic acid (rxn21016; gapfilling)
Palmitoyl-ACP + Donor-H2 <=> Acceptor + Palmitoleoyl-ACPs (rxn21017; gapfilling)
O2 + 2 H+ + Palmitoyl-CoA + 2 FERROCYTOCHROME-B5 <=> 2 H2O + 16:1-delta9-CoA + 2 FERRICYTOCHROME-B5 (rxn21018; gapfilling)
O2 + Chloroxanthin + Donor-H2 <=> 2 H2O + Demethylspheroidene + Acceptor (rxn21020; gapfilling)
O2 + Spheroidene + Reduced-ferredoxins => H2O + Spheroidenone + Oxidized-ferredoxins (rxn21022; gapfilling)
O2 + Demethylspheroidene + Reduced-ferredoxins => H2O + demethylspheroidenone + Oxidized-ferredoxins (rxn21023; gapfilling)
3,4-dihydroxybenzoate-adenylate + Holo-AsbD-Proteins <=> AMP + H+ + 34-DHB-AsbD-Proteins (rxn21034; gapfilling)
34-DHB-AsbD-Proteins + N-citryl-spermidine <=> H+ + 3,4-dihydroxybenzoate-spermidine-citrate + Holo-AsbD-Proteins (rxn21035; gapfilling)
ATP + Spermidine + 3,4-dihydroxybenzoate-spermidine-citrate => PPi + AMP + H+ + N1-(3,4-dihydroxybenzoyl)-N8,N'8-citryl-bis(spermidine) (rxn21036; gapfilling)
34-DHB-AsbD-Proteins + N1-(3,4-dihydroxybenzoyl)-N8,N'8-citryl-bis(spermidine) <=> H2O + petrobactin (rxn21037; gapfilling)
ATP + Citrate + Spermidine => PPi + AMP + H+ + N-citryl-spermidine (rxn21038; gapfilling)
ATP + Spermidine + N-citryl-spermidine => PPi + AMP + H+ + N8,N'8-citryl-bis(spermidine) (rxn21039; gapfilling)
34-DHB-AsbD-Proteins + N8,N'8-citryl-bis(spermidine) <=> H+ + N1-(3,4-dihydroxybenzoyl)-N8,N'8-citryl-bis(spermidine) + Holo-AsbD-Proteins (rxn21040; gapfilling)
H2O + Vitamin K1 oxide + CPD-11500 <=> O2 + CO2 + CPD-11501 + Protein-Glutamates (rxn21041; gapfilling)
2 H+ + 2 Malonyl-CoA + Hexanoyl-CoA => 3 CoA + 2 CO2 + triketide pyrone (rxn21043; gapfilling)
3 H+ + 3 Malonyl-CoA + Hexanoyl-CoA => 4 CoA + 3 CO2 + tetraketide pyrone (rxn21044; gapfilling)
CPD-10359 + CPD-10414 <=> 2 H+ + PA-N (rxn21046; gapfilling)
3 H+ + Anthocyanidins <=> CPD-10414 (rxn21053; gapfilling)
5 H+ + Ephdine <=> (-)-Epigallocatechin (rxn21054; gapfilling)
O2 + OPC8-CoA => H2O2 + OPC8-trans-2-enoyl-CoA (rxn21058; gapfilling)
CoA + OPC8-3-ketoacyl-CoA <=> Acetyl-CoA + OPC6-CoA (rxn21062; gapfilling)
CoA + OPC6-3-ketoacyl-CoA <=> Acetyl-CoA + OPC4-CoA (rxn21063; gapfilling)
O2 + OPC6-CoA => H2O2 + OPC6-trans-2-enoyl-CoA (rxn21069; gapfilling)
O2 + OPC4-CoA => H2O2 + OPC4-trans-2-enoyl-CoA (rxn21071; gapfilling)
H2O + IAA methyl ester <=> H+ + Methanol + Indoleacetate (rxn21076; gapfilling)
ATP + phosphoserine + CYS-tRNAs <=> PPi + AMP + H+ + L-SEP-tRNACys (rxn21077; gapfilling)
H+ + H2S + L-SEP-tRNACys <=> Phosphate + Charged-CYS-tRNAs (rxn21078; gapfilling)
2-Oxoglutarate + 3-Hydroxykynurenine <=> L-Glutamate + 4-(2-Amino-3-hydroxyphenyl)-2,4-dioxobutanoate (rxn21079; gapfilling)
H2O + Myristoyl-ACPs <=> H+ + Myristic acid + ACP (rxn21082; gapfilling)
H2O + Lecithin <=> 2-Acylglycero-Phosphocholines + Fatty-Acid-Anions (rxn21083; gapfilling)
heptaketide pyrone => H+ + heptaketide pyrone intermediate (rxn21085; gapfilling)
H+ + heptaketide pyrone intermediate => CO2 + 2-acetonyl-7-hydroxy-5-methylchromone (rxn21086; gapfilling)
H2O + Aloesin => 2-acetonyl-7-hydroxy-5-methylchromone + D-Glucose (rxn21087; gapfilling)
Arsenate + Red-Thioredoxin <=> Arsenite + Ox-Thioredoxin (rxn21091; gapfilling)
O2 + beta-Carotene => beta-Ionone + beta-apo-10'-carotenal (rxn21095; gapfilling)
UDP-galactose + N-Glycans <=> UDP + Galactose-beta-13-N-glycans (rxn21106; gapfilling)
H2O + 4-methylumbelliferyl glucoside => beta-D-Glucose + Hymecromone (rxn21109; gapfilling)
3-phosphoadenylylsulfate + Serotonin => Adenosine 3-5-bisphosphate + H+ + 1H-indol-5-ol, 3-(2-aminoethyl)-, hydrogen sulfate (ester) (rxn21113; gapfilling)
L-Cysteine + 5-Hydroxyindoleacetaldehyde <=> H2O + 5-hydroxyindole thiazolidine carboxylate (rxn21115; gapfilling)
3-phosphoadenylylsulfate + 1H-indole-3-ethanol, 5-hydroxy- => Adenosine 3-5-bisphosphate + H+ + 5-hydroxytryptophol sulfate (rxn21118; gapfilling)
UDPglucuronate + 1H-indole-3-ethanol, 5-hydroxy- <=> UDP + H+ + 5-hydroxytryptophol glucuronide (rxn21120; gapfilling)
2 Fe-protoporphyrin IX <=> beta-hematin (rxn21121; gapfilling)
Phosphate + GDP-glucose => GDP + H+ + Glucose-1-P (rxn21122; gapfilling)
Acetyl-CoA + 4 H+ + 5 Malonyl-CoA => H2O + 6 CoA + 5 CO2 + hexaketide pyrone (rxn21128; gapfilling)
Acetyl-CoA + 3 H+ + 5 Malonyl-CoA => O2 + 6 CoA + 6 CO2 + 1,8-Dihydroxy-3-methylnaphthalene (rxn21129; gapfilling)
1,8-Dihydroxy-3-methylnaphthalene => Plumbagin (rxn21130; gapfilling)
H2O + L-1-PHOSPHATIDYL-GLYCEROL <=> H+ + Glycerol-3-phosphate + 1,2-Diacyl-sn-glycerol (rxn21131; gapfilling)
L-Malate + NAD-P-OR-NOP <=> Oxaloacetate + H+ + NADH-P-OR-NOP (rxn21133; gapfilling)
Phenylpyruvate + Donor-H2 <=> PLCT + Acceptor (rxn21135; gapfilling)
2-Oxoglutarate + 3-Aminopropanesulfonate <=> L-Glutamate + 3-sulfopropaldehyde (rxn21136; gapfilling)
H2O + 3-sulfopropaldehyde + NAD-P-OR-NOP <=> 2 H+ + 3-sulfopropanoate + NADH-P-OR-NOP (rxn21137; gapfilling)
2-phosphono-formylglycerate <=> H2O + Carboxyphosphonoenolpyruvate (rxn21142; gapfilling)
phosphinomethylisomalate => CO2 + H+ + 4-(Hydroxyphosphinyl)-2-oxobutyric acid (rxn21144; gapfilling)
H+ + 4-(Hydroxyphosphinyl)-2-oxobutyric acid + Aminated-Amine-Donors <=> Demethylphosphinothricin + Deaminated-Amine-Donors (rxn21145; gapfilling)
H2O + 3-Phosphoglycerate + Phosphonoformyl-CMP <=> Phosphate + CMP + H+ + 2-phosphono-formylglycerate (rxn21146; gapfilling)
H2O + H+ + Formylphosphonate + Acceptor <=> Foscarnet + Donor-H2 (rxn21147; gapfilling)
2 L-Alanine + N-Adpt <=> 2 H2O + N-acetyl-demethyl-PTT (rxn21149; gapfilling)
Methylcobalamin + N-acetyl-demethyl-PTT <=> H+ + Vitamin B12r + N-acetyl-PTT (rxn21150; gapfilling)
NH3 + 3 H+ + 3,4-Bis(7-chloroindol-3-yl)pyrrole-2,5-dicarboxylate => 2 2-Imino-3-(7-chloroindol-3-yl)propanoate (rxn21154; gapfilling)
2 H+ + 2 S-Sulfanylglutathione <=> H2S + GS3G (rxn21156; gapfilling)
H2O + Tetrathionate <=> Sulfate + H+ + S + H2S2O3 (rxn21157; gapfilling)
Cadaverine + Deaminated-Amine-Donors <=> H2O + H+ + Piperideine + Aminated-Amine-Donors (rxn21158; gapfilling)
2 H2O + delta1-Piperideine-6-L-carboxylate + NAD-P-OR-NOP <=> H+ + L-2-Aminoadipate + NADH-P-OR-NOP (rxn21159; gapfilling)
2 H2O + NAD + delta1-Piperideine-6-L-carboxylate <=> NADH + H+ + L-2-Aminoadipate (rxn21161; gapfilling)
Dihydroneopterin <=> 7,8-dihydromonapterin (rxn21162; gapfilling)
Glycolaldehyde + 6-hydroxymethyl dihydropterin => 7,8-dihydromonapterin (rxn21163; gapfilling)
H+ + beta-D-Glucose + BE 13793C => H2O + ED 110 (rxn21165; gapfilling)
3-phosphoadenylylsulfate + 24-epicathasterone <=> Adenosine 3-5-bisphosphate + 24-Epicathasterone-Sulfates (rxn21177; gapfilling)
3-phosphoadenylylsulfate + 24-epicathasterone => Adenosine 3-5-bisphosphate + H+ + 24-epicathasterone-22-O-sulfate (rxn21178; gapfilling)
S-Adenosyl-L-methionine + DMK-7 => S-Adenosyl-homocysteine + H+ + Menaquinone 7 (rxn21180; gapfilling)
H+ + 2-hydroxy-5-carboxymuconate-6-semialdehyde => CO2 + 2-Hydroxymuconic semialdehyde (rxn21190; gapfilling)
ATP + L-Glutamate + ABEE => PPi + AMP + H+ + 4-aminobenzoyl-glutamate (rxn21191; gapfilling)
ATP + L-Glutamate + Benzoate => PPi + AMP + H+ + BA-Glu (rxn21193; gapfilling)
ATP + L-Glutamate + 4-Hydroxybenzoate => PPi + AMP + H+ + 4HBA-Glu (rxn21194; gapfilling)
GSH + (+)-(betaS)-MPHPV <=> Guaiacol + GS-HPV I (rxn21206; gapfilling)
GSH + (-)-(betaR)-MPHPV <=> Guaiacol + GS-HPV I (rxn21207; gapfilling)
GSH + GS-HPV I <=> Oxidized glutathione + HPV (rxn21209; gapfilling)
O2 + L-Tryptophan => H2O2 + 2-imino-3-(indol-3-yl)propanoate (rxn21218; gapfilling)
NH3 + 3 H+ + chromopyrrolate => 2 2-imino-3-(indol-3-yl)propanoate (rxn21219; gapfilling)
3 NADH + 2 O2 + 3 H+ + chromopyrrolate => 3 H2O + 3 NAD + 2 CO2 + K-252c (rxn21220; gapfilling)
dTDP-rhamnose + K-252c => H+ + dTDP + K-252d (rxn21221; gapfilling)
K-252c + TDP-2-deoxy-5-keto-dihydrostreptose <=> H+ + dTDP + 2-deoxy-5-keto-dihydrostreptosyl-K252c (rxn21222; gapfilling)
2-deoxy-5-keto-dihydrostreptosyl-K252c <=> 2 H+ + K-252b (rxn21223; gapfilling)
K-252b + Methylated-methyl-acceptors <=> K-252a + Demethylated-methyl-acceptors (rxn21224; gapfilling)
S-Adenosyl-L-methionine + 3'-O-demethyl-4'-N-demethyl-staurosporine <=> S-Adenosyl-homocysteine + H+ + 3'-Demethylstaurosporine (rxn21226; gapfilling)
holyrine B <=> H2O + 3'-O-demethyl-4'-N-demethyl-staurosporine (rxn21227; gapfilling)
dTDP-L-ristosamine + K-252c => H+ + dTDP + holyrine A (rxn21228; gapfilling)
O2 + 2 H+ + holyrine A => H2O + holyrine B (rxn21229; gapfilling)
Inositol 3-phosphate + CDP-2,3-bis-O-(geranylgeranyl)-sn-glycerol => CMP + H+ + AIP (rxn21230; gapfilling)
H2O + AIP <=> Phosphate + AI (rxn21232; gapfilling)
H2O + DMSP => H+ + Methyl sulfide + Hydracrylic acid (rxn21235; gapfilling)
H2O + 1-PHOSPHATIDYL-1D-MYO-INOSITOL-35-BISPH <=> Phosphate + CPD-177 (rxn21236; gapfilling)
H2O + Inositol 1,3,4,5,6-pentakisphosphate <=> Phosphate + Inositol 1,4,5,6-tetrakisphosphate (rxn21246; gapfilling)
H2O + Inositol 1,4,5,6-tetrakisphosphate <=> Phosphate + Ins(1,4,5)P3 (rxn21248; gapfilling)
H2O + 1-PHOSPHATIDYL-1D-MYO-INOSITOL-34-BISPH <=> Phosphate + CPD-1108 (rxn21250; gapfilling)
H2O + 1D-myo-inositol (2) monophosphate <=> Phosphate + L-Inositol (rxn21255; gapfilling)
H2O + Inositol 1,3,4,5,6-pentakisphosphate <=> Phosphate + Inositol 3,4,5,6-tetrakisphosphate (rxn21256; gapfilling)
Inositol 1,3,4,6-tetrakisphosphate <=> Inositol 1,3,4,5-tetrakisphosphate (rxn21257; gapfilling)
ATP + CPD-177 <=> ADP + H+ + 1-PHOSPHATIDYL-1D-MYO-INOSITOL-34-BISPH (rxn21258; gapfilling)
H2O + 1-PHOSPHATIDYL-1D-MYO-INOSITOL-35-BISPH <=> Phosphate + 1-PHOSPHATIDYL-1D-MYO-INOSITOL-5-PHOSPHA (rxn21260; gapfilling)
H2O + CPD-1108 <=> Phosphate + L-1-phosphatidyl-inositols (rxn21262; gapfilling)
H2O + 1-PHOSPHATIDYL-1D-MYO-INOSITOL-5-PHOSPHA <=> Phosphate + L-1-phosphatidyl-inositols (rxn21265; gapfilling)
H2O + DIPHOSPHO-1D-MYO-INOSITOL-TETRAKISPHOSPH => Phosphate + 2 H+ + Inositol 1,3,4,5,6-pentakisphosphate (rxn21266; gapfilling)
H2O + 1,5-bisdiphosphoinositol-1D-myo-inositol (2,3,4,6)tetrakisphosphate => Phosphate + 2 H+ + 5-PP-InsP5 (rxn21268; gapfilling)
H2O + Adenosine 5'-pentaphosphate <=> Phosphate + H+ + Adenosine tetraphosphate (rxn21269; gapfilling)
ATP + H+ + 3-PP-InsP5 <=> ADP + 3,5-bisdiphosphoinositol-1D-myo-inositol (2,3,4,6)tetrakisphosphate (rxn21271; gapfilling)
ATP + H+ + 1-Diphosinositol pentakisphosphate <=> ADP + 1,5-bisdiphosphoinositol-1D-myo-inositol (2,3,4,6)tetrakisphosphate (rxn21273; gapfilling)
H2O + 1,5-bisdiphosphoinositol-1D-myo-inositol (2,3,4,6)tetrakisphosphate => Phosphate + 2 H+ + 1-Diphosinositol pentakisphosphate (rxn21275; gapfilling)
H2O + 3,5-bisdiphosphoinositol-1D-myo-inositol (2,3,4,6)tetrakisphosphate => Phosphate + 2 H+ + 3-PP-InsP5 (rxn21276; gapfilling)
ATP + H+ + 5-PP-InsP5 <=> ADP + 3,5-bisdiphosphoinositol-1D-myo-inositol (2,3,4,6)tetrakisphosphate (rxn21279; gapfilling)
NADPH + Dehydroascorbate <=> NADP + L-Ascorbate (rxn21280; gapfilling)
L-Ascorbate + H+ + Acceptor <=> Ascorbate radical + Donor-H2 (rxn21281; gapfilling)
ATP + Inositol 3-phosphate => ADP + H+ + 1D-myo-inositol (3,6)-bisphosphate (rxn21282; gapfilling)
ATP + 1D-myo-inositol (3,6)-bisphosphate => ADP + H+ + 1D-myo-inositol (3,4,6)-trisphosphate (rxn21283; gapfilling)
ATP + 1D-myo-inositol (3,4,6)-trisphosphate => ADP + H+ + Inositol 1,3,4,6-tetrakisphosphate (rxn21284; gapfilling)
H2O + Acrylyl-CoA => CoA + H+ + Acrylate (rxn21285; gapfilling)
2 H2O + Acrylyl-CoA => CoA + H+ + Hydracrylic acid (rxn21286; gapfilling)
H+ + 2 L-Threonine + 3 2,3-Dihydroxybenzoate + Bis(3-aminopropyl)amine <=> 7 H2O + Vibriobactin (rxn21287; gapfilling)
L-Threonine + 2,3-dihydroxybenzoate-VibB + VibF <=> 2 H2O + dihydroxyphenyl-5-methyloxazoline-VibF + VibB (rxn21288; gapfilling)
Bis(3-aminopropyl)amine + 2,3-dihydroxybenzoate-VibB <=> H2O + DHB-NSPD + VibB (rxn21289; gapfilling)
(2,3-Dihydroxybenzoyl)adenylate + VibB <=> AMP + 2,3-dihydroxybenzoate-VibB (rxn21290; gapfilling)
dihydroxyphenyl-5-methyloxazoline-VibF + DHB-NSPD <=> H+ + DHP-mOx-NS-DHB + VibF (rxn21291; gapfilling)
dihydroxyphenyl-5-methyloxazoline-VibF + DHP-mOx-NS-DHB <=> H+ + Vibriobactin + VibF (rxn21292; gapfilling)
Succinyl-CoA + 1-amino-5-hydroxyaminopentane <=> CoA + 3-[(5-aminopentyl)hydroxycarbamoyl] propanoate (rxn21295; gapfilling)
ATP + 3 3-[(5-aminopentyl)hydroxycarbamoyl] propanoate => H2O + PPi + AMP + H+ + deferrioxamine G (rxn21296; gapfilling)
ATP + deferrioxamine G => PPi + AMP + H+ + deferrioxamine E (rxn21297; gapfilling)
Acetyl-CoA + 1-amino-5-hydroxyaminopentane <=> CoA + N-(5-aminopentyl)-N-hydroxyacetamide (rxn21298; gapfilling)
ATP + 3 3-[(5-aminopentyl)hydroxycarbamoyl] propanoate <=> H2O + ADP + Phosphate + H+ + deferrioxamine G (rxn21300; gapfilling)
ATP + 2 3-[(5-aminopentyl)hydroxycarbamoyl] propanoate + N-(5-aminopentyl)-N-hydroxyacetamide => H2O + PPi + AMP + H+ + Deferoxamine (rxn21301; gapfilling)
NADPH + O2 + H+ + Vitamin E => H2O + NADP + 13'-OH-alpha-tocopherol (rxn21302; gapfilling)
13'-OH-alpha-tocopherol => 5'-alpha-CMBHC (rxn21304; gapfilling)
5'-alpha-CMBHC <=> alpha-CEHC (rxn21305; gapfilling)
O2 + H+ + Putrescine => H2O + N-hydroxyputrescine (rxn21306; gapfilling)
Succinyl-CoA + N-hydroxyputrescine <=> CoA + N-hydroxy-N-succinyl-putrescine (rxn21307; gapfilling)
ATP + 2 N-hydroxy-N-succinyl-putrescine => PPi + AMP + H+ + pre-putrebactin (rxn21308; gapfilling)
ATP + pre-putrebactin => PPi + AMP + H+ + putrebactin (rxn21309; gapfilling)
NADPH + O2 + H+ + N-hydroxy-N-succinyl-putrescine => H2O + NADP + 3-[4-amino-3-hydroxybutyl]-hydroxy-carbamoyl-propanoate (rxn21310; gapfilling)
ATP + 2 3-[4-amino-3-hydroxybutyl]-hydroxy-carbamoyl-propanoate => PPi + AMP + H+ + pre-alcaligin (rxn21311; gapfilling)
ATP + pre-alcaligin => PPi + AMP + H+ + alcaligin (rxn21312; gapfilling)
ATP + pre-bisucaberin => PPi + AMP + H+ + bisucaberin (rxn21313; gapfilling)
ATP + 2 3-[(5-aminopentyl)hydroxycarbamoyl] propanoate => PPi + AMP + H+ + pre-bisucaberin (rxn21314; gapfilling)
H2O + 1-O-(2-acetamido-2-deoxy-alpha-D-glucopyranosyl)-D-myo-inositol-3-phosphate <=> Phosphate + 1-O-[2-(Acetylamino)-2-deoxy-alpha-D-glucopyranosyl]-D-myo-Inositol (rxn21315; gapfilling)
Isopentenyldiphosphate + (2Z,6Z,10E)-tetraprenyl diphosphate => PPi + (2Z,6Z,10Z,14E)-pentaprenyl diphosphate (rxn21316; gapfilling)
Isopentenyldiphosphate + (2Z,6Z,10Z,14E)-pentaprenyl diphosphate => PPi + (2Z,6Z,10Z,14Z,18E)-hexaprenyl diphosphate (rxn21317; gapfilling)
Isopentenyldiphosphate + (2Z,6Z,10Z,14Z,18E)-hexaprenyl diphosphate => PPi + (2Z,6Z,10Z,14Z,18Z,22E)-heptaprenyl diphosphate (rxn21318; gapfilling)
Isopentenyldiphosphate + (2Z,6Z,10Z,14Z,18Z,22E)-heptaprenyl diphosphate => PPi + (2Z,6Z,10Z,14Z,18Z,22Z,26E)-octaprenyl diphosphate (rxn21319; gapfilling)
O2 + Saturated-Fatty-Acyl-CoA <=> H2O2 + TRANS-D2-ENOYL-COA (rxn21320; gapfilling)
H2O + (2Z,6Z,10Z,14Z,18Z,22Z,26Z,30Z,34E)-Decaprenyl diphosphate => Phosphate + H+ + Decaprenol phosphate (rxn21321; gapfilling)
Decaprenol phosphate + UDP-N-acetylmuramoyl-L-Ala-D-gamma-Glu-6-carboxy-L-Lys-(D-Ala)2 <=> UMP + N-acetylmuramoyl-pentapeptide-diphospho-decaprenol (rxn21322; gapfilling)
UDP-N-acetylglucosamine + N-acetylmuramoyl-pentapeptide-diphospho-decaprenol <=> UDP + H+ + GlcNAc-(1->4)-MurNAc-pentapeptide-diphospho-decaprenol (rxn21323; gapfilling)
4 H2O + 2 [N-acetylglucosamine-N-acetylmuramoyl-L-alanyl-D-glutamyl-L-lysyl-D-alanyl-D-alanine]2 diphospho-decaprenyl => 4 D-Alanine + (2Z,6Z,10Z,14Z,18Z,22Z,26Z,30Z,34E)-Decaprenyl diphosphate + a peptidoglycan with L,D cross-links  (mycobacteria) (rxn21326; gapfilling)
4 H2O + 2 [N-acetylglucosamine-N-acetylmuramoyl-L-alanyl-D-glutamyl-L-lysyl-D-alanyl-D-alanine]2 diphospho-decaprenyl => 4 D-Alanine + (2Z,6Z,10Z,14Z,18Z,22Z,26Z,30Z,34E)-Decaprenyl diphosphate + a peptidoglycan with D,D cross-links  (mycobacteria) (rxn21327; gapfilling)
Ethanol + Ubiquinones <=> Acetaldehyde + Ubiquinols (rxn21330; gapfilling)
Dimethyl selenide => Selenomethionine (rxn21339; gapfilling)
Selenocysteine <=> Selenomethionine (rxn21340; gapfilling)
H+ + 1-4-Dihydroxy-2-naphthoate + all-trans-Heptaprenyl diphosphate => CO2 + PPi + DMKH2-7 (rxn21343; gapfilling)
H+ + Solanesyl diphosphate + 1-4-Dihydroxy-2-naphthoate => CO2 + PPi + DMKH2-9 (rxn21345; gapfilling)
H+ + 1-4-Dihydroxy-2-naphthoate + all-trans-Decaprenyl diphosphate => CO2 + PPi + DMKH2-10 (rxn21346; gapfilling)
H+ + 1-4-Dihydroxy-2-naphthoate + all-trans-undecaprenyl diphosphate => CO2 + PPi + DMKH2-11 (rxn21347; gapfilling)
H+ + 1-4-Dihydroxy-2-naphthoate + all-trans-dodecaprenyl diphosphate => CO2 + PPi + demethylmenaquinol-12 (rxn21348; gapfilling)
H+ + 1-4-Dihydroxy-2-naphthoate + all-trans-tridecaprenyl diphosphate => CO2 + PPi + DMKH2-13 (rxn21349; gapfilling)
2-Aceto-2-hydroxybutanoate <=> 3-Hydroxy-3-methyl-2-oxopentanoate (rxn21356; gapfilling)
3-phosphoadenylylsulfate + 6-Hydroxymelatonin => Adenosine 3-5-bisphosphate + H+ + 6-hydroxymelatonin sulfate ester (rxn21359; gapfilling)
3-phosphoadenylylsulfate + N-Acetylserotonin => Adenosine 3-5-bisphosphate + H+ + N-acetyl-5-hydroxytryptamine sulfate (rxn21360; gapfilling)
UDPglucuronate + N-Acetylserotonin <=> UDP + H+ + N-acetyl-5-hydroxytryptamine glucuronide (rxn21361; gapfilling)
S-Adenosyl-L-methionine + Selenocysteine <=> S-Adenosyl-homocysteine + H+ + Se-Methylselenocysteine (rxn21362; gapfilling)
Dimethyl selenide => Se-Methylselenomethionine (rxn21364; gapfilling)
3 H2O + 2 [N-acetylglucosamine-N-acetylmuramoyl-L-alanyl-D-glutamyl-L-lysyl-(Gly5)-D-alanyl-D-alanine]2 diphospho-undecaprenyl => 4 D-Alanine + Bactoprenyl diphosphate + N-acetylglucosamine--N-acetylmuramoyl-(tetrapeptide) diphospho-undecaprenol dimer with D,D cross-link (S. aureus) (rxn21365; gapfilling)
H2O + O2 + 5-MeOT => NH3 + H2O2 + 5-methoxyindoleacetaldehyde (rxn21368; gapfilling)
H2O + Acceptor + 5-methoxyindoleacetaldehyde <=> 5-Methoxyindoleacetate + Donor-H2 (rxn21369; gapfilling)
5-methoxyindoleacetaldehyde + Donor-H2 <=> Acceptor + 1H-indole-3-ethanol, 5-methoxy- (rxn21370; gapfilling)
dTDP-rhamnose + GlcNAc-PP-C50 <=> H+ + dTDP + Rha-GlcNAc-P-P-C50 (rxn21371; gapfilling)
UDP-D-galacto-1,4-furanose + Rha-GlcNAc-P-P-C50 <=> UDP + H+ + beta-D-Galf-Rha-GlcNAc-P-P-C50 (rxn21373; gapfilling)
H2O + Formyl-N-acetyl-5-methoxykynurenamine <=> Formate + H+ + AMK (rxn21374; gapfilling)
UDP-D-galacto-1,4-furanose + beta-D-Galf-Rha-GlcNAc-P-P-C50 <=> UDP + H+ + beta-D-Galf-(1->5)-beta-D-Galf-Rha-GlcNAc-P-P-C50 (rxn21375; gapfilling)
H+ + PRPP + Decaprenol phosphate <=> PPi + decaprenylphosphoryl-beta-D-5-phosphoribose (rxn21378; gapfilling)
H2O + decaprenylphosphoryl-beta-D-5-phosphoribose <=> Phosphate + DPR (rxn21380; gapfilling)
DPR + NAD-P-OR-NOP <=> H+ + DPX + NADH-P-OR-NOP (rxn21381; gapfilling)
H+ + DPX + NADH-P-OR-NOP <=> decaprenylphosphoryl-beta-D-arabinofuranose + NAD-P-OR-NOP (rxn21384; gapfilling)
51 decaprenylphosphoryl-beta-D-arabinofuranose + (Araf)3(Galf)30-Rha-GlcNAc-P-P-C50 => 51 H+ + 51 Decaprenol phosphate + mycobacterial arabinogalactan containing linear arabinofuran (rxn21387; gapfilling)
H2O2 + 2 H+ + phenoxy radical VII => H2O + phenoxy radical VI (rxn21389; gapfilling)
UDP-D-galacto-1,4-furanose + 1-6-Galactofuran <=> UDP + H+ + 1-5-Galactofuran (rxn21392; gapfilling)
3 decaprenylphosphoryl-beta-D-arabinofuranose + (Galf)30-Rha-GlcNAc-P-P-C50 => 6 H+ + 3 Decaprenol phosphate + (Araf)3(Galf)30-Rha-GlcNAc-P-P-C50 (rxn21393; gapfilling)
3 Decaprenol phosphate + (Araf)64(Galf)30-Rha-GlcNAc-P-P-C50 => 3 decaprenylphosphoryl-beta-D-arabinofuranose + mycobacterial arabinogalactan containing linear arabinofuran (rxn21394; gapfilling)
6 Decaprenol phosphate + (Araf)70(Galf)30-Rha-GlcNAc-P-P-C50 => 6 decaprenylphosphoryl-beta-D-arabinofuranose + mycobacterial arabinogalactan containing extended alpha(1->3) arabinofuran linkages (rxn21396; gapfilling)
31 Decaprenol phosphate + mycobacterial arabinogalactan containing extended alpha(1->3) arabinofuran linkages => 31 decaprenylphosphoryl-beta-D-arabinofuranose + (Araf)64(Galf)30-Rha-GlcNAc-P-P-C50 (rxn21397; gapfilling)
FAD + L-Tryptophan + H+ + Cl- <=> FADH2 + 5-chloro-L-tryptophan (rxn21402; gapfilling)
NADPH + 3 S-Adenosyl-L-methionine + 8 H+ + Malonyl-CoA + 3 L-Cysteine + salicylate-adenylate => 8 H2O + NADP + CoA + AMP + 3 S-Adenosyl-homocysteine + Yersiniabactin (rxn21403; gapfilling)
ATP + H+ + SALC => PPi + salicylate-adenylate (rxn21406; gapfilling)
NADPH + S-Adenosyl-L-methionine + 2 L-Cysteine + SALC <=> 4 H2O + NADP + S-Adenosyl-homocysteine + Pyochelin (rxn21407; gapfilling)
ATP + H+ + L-Cysteine => PPi + cysteine-AMP (rxn21408; gapfilling)
salicylate-adenylate + CPD-12092 <=> AMP + H+ + CPD-12086 (rxn21409; gapfilling)
cysteine-AMP + PchF <=> AMP + H+ + CPD-12087 (rxn21410; gapfilling)
CPD-12086 <=> H2O + H+ + CPD-12088 (rxn21411; gapfilling)
CPD-12087 + CPD-12088 <=> H2O + H+ + CPD-12089 + PchE (rxn21412; gapfilling)
NADPH + H+ + CPD-12089 <=> NADP + CPD-12090 (rxn21413; gapfilling)
S-Adenosyl-L-methionine + CPD-12090 <=> S-Adenosyl-homocysteine + H+ + CPD-12091 (rxn21414; gapfilling)
H2O + CPD-12091 <=> H+ + Pyochelin + PchF (rxn21415; gapfilling)
cysteine-AMP + PchE <=> AMP + H+ + CPD-12092 (rxn21416; gapfilling)
L-Glutamate + L-Lysine + L-Arginine + 2 L-Serine + L-Tyrosine + 2 L-Threonine + L-2,4-Diaminobutyrate + 2 N5-formyl-N5-hydroxy-L-ornithine <=> 12 H2O + ferribactin (rxn21417; gapfilling)
10-Formyltetrahydrofolate + N5-hydroxy-L-ornithine => Tetrahydrofolate + N5-formyl-N5-hydroxy-L-ornithine (rxn21418; gapfilling)
O2 + Ornithine + H+ => H2O + N5-hydroxy-L-ornithine (rxn21419; gapfilling)
O2 + ferribactin => H2O + H+ + Pyoverdine I (rxn21420; gapfilling)
Acetyl-CoA + N5-hydroxy-L-ornithine <=> CoA + N5-acetyl-N5-hydroxy-L-ornithine (rxn21421; gapfilling)
H2O + ATP + General-Protein-Substrates <=> ADP + Phosphate + 2 Peptides (rxn21426; gapfilling)
Glyoxalate + Ureidoglycine <=> Glycine + Oxalurate (rxn21430; gapfilling)
L-Galactono-1,4-lactone + Acceptor <=> L-Ascorbate + H+ + Donor-H2 (rxn21440; gapfilling)
Menaquinol6 + Acceptor <=> Menaquinone6 + Donor-H2 (rxn21441; gapfilling)
Acceptor + MKH2-7 <=> Menaquinone 7 + Donor-H2 (rxn21442; gapfilling)
Menaquinol 8 + Acceptor <=> Menaquinone 8 + Donor-H2 (rxn21443; gapfilling)
Acceptor + MKH2-9 <=> MK-9 + Donor-H2 (rxn21444; gapfilling)
Acceptor + MKH2-10 <=> MK-10 + Donor-H2 (rxn21445; gapfilling)
Acceptor + MKH2-11 <=> MK-11 + Donor-H2 (rxn21446; gapfilling)
Acceptor + MKH2-12 <=> MK-12 + Donor-H2 (rxn21447; gapfilling)
Acceptor + MKH2-13 <=> MK-13 + Donor-H2 (rxn21448; gapfilling)
Acceptor + DMKH2-6 <=> DMK-6 + Donor-H2 (rxn21449; gapfilling)
Acceptor + DMKH2-7 <=> DMK-7 + Donor-H2 (rxn21450; gapfilling)
2-Demethylmenaquinol 8 + Acceptor <=> 2-Demethylmenaquinone 8 + Donor-H2 (rxn21451; gapfilling)
Acceptor + DMKH2-9 <=> DMK-9 + Donor-H2 (rxn21452; gapfilling)
Acceptor + DMKH2-10 <=> DMK-10 + Donor-H2 (rxn21453; gapfilling)
Acceptor + DMKH2-11 <=> DMK-11 + Donor-H2 (rxn21454; gapfilling)
Acceptor + demethylmenaquinol-12 <=> DMK-12 + Donor-H2 (rxn21455; gapfilling)
Acceptor + DMKH2-13 <=> DMK-13 + Donor-H2 (rxn21456; gapfilling)
H+ + Malonyl-CoA + 2-hydroxybenzoyl-CoA => CoA + CO2 + 3-oxomelilotoyl-CoA (rxn21457; gapfilling)
H+ + cis-enol-3-oxomelilotoyl-CoA => 3-oxomelilotoyl-CoA (rxn21458; gapfilling)
NH3 + NO + Donor-H2 <=> H2O + Hydrazine + Acceptor (rxn21460; gapfilling)
4 H2O + PqqA-Proteins-with-linked-Glu-Tyr <=> 2-amino-4-[5-(2-amino-2-carboxylatoethyl)-2-hydroxyphenyl]pentanedioate + PqqA-Cleaved-C-terminus + PqqA-Cleaved-N-terminus + TRIPEPTIDES (rxn21462; gapfilling)
O2 + 6-(2-amino-2-carboxylatoethyl)-1,2,3,4-tetrahydroquinoline-2,4-dicarboxylate => 3a-(2-amino-2-carboxyethyl)-4,5-dioxo-4,5,6,7,8,9-hexahydroquinoline-7,9-dicarboxylate (rxn21465; gapfilling)
3 O2 + 3a-(2-amino-2-carboxyethyl)-4,5-dioxo-4,5,6,7,8,9-hexahydroquinoline-7,9-dicarboxylate => 2 H2O + 2 H2O2 + 3 H+ + Pyrroloquinoline-quinone (rxn21466; gapfilling)
H+ + alpha-D-Glucose + 3-butenyl-thiohydroximate-O-sulfate => H2O + Gluconapin (rxn21467; gapfilling)
H+ + alpha-D-Glucose + 2-propenyl-thiohydroximate-O-sulfate => H2O + Sinigrin (rxn21468; gapfilling)
H+ + Arsenate + Mycothiol <=> H2O + arseno-mycothiol (rxn21471; gapfilling)
Mycothiol + Mycothiol-mycoredoxin-mixed-disulfides <=> Mycothione + Mycoredoxins (rxn21472; gapfilling)
arseno-mycothiol + Mycoredoxins <=> Arsenite + Mycothiol-mycoredoxin-mixed-disulfides (rxn21473; gapfilling)
H2O + D-Amino-Acids + ETR-Quinones <=> NH3 + 2-Oxo-carboxylates + ETR-Quinols (rxn21474; gapfilling)
NH3 + 2-Oxo-5-guanidinopentanoate + NADH-P-OR-NOP <=> L-Arginine + NAD-P-OR-NOP (rxn21476; gapfilling)
D-Proline + Ubiquinones <=> H+ + 1-Pyrroline-2-carboxylate + Ubiquinols (rxn21478; gapfilling)
Globin-Fragments <=> Large-peptides (rxn21486; gapfilling)
beta-hematin <=> Hemozoin (rxn21487; gapfilling)
Large-peptides <=> Small-peptides (rxn21488; gapfilling)
Small-peptides <=> DIPEPTIDES (rxn21489; gapfilling)
S-Adenosyl-L-methionine + 26,27-dehydrozymosterol => S-Adenosyl-homocysteine + H+ + 24-alkyl sterol 1 (rxn21490; gapfilling)
O2 + H+ + Ferrohemoglobins <=> Oxyhemoglobins (rxn21493; gapfilling)
O2 + 3-Methylcatechol => H+ + 2-hydroxy-6-oxohepta-2,4-dienoate (rxn21499; gapfilling)
O2 + 4-Methylcatechol => H+ + 2-hydroxy-5-methyl-6-oxohexa-2,4-dienoate (rxn21500; gapfilling)
Oleate <=> Icosenoic acid (rxn21502; gapfilling)
H2O + Oleate <=> 2 H+ + Ricinoleic acid (rxn21503; gapfilling)
2 H+ + densipolate => Ricinoleic acid (rxn21504; gapfilling)
auricolate => lesquerolate (rxn21505; gapfilling)
H2O + Icosenoic acid <=> 2 H+ + lesquerolate (rxn21506; gapfilling)
Ethanol + Ricinoleic acid <=> H2O + lesquerolate (rxn21507; gapfilling)
densipolate <=> auricolate (rxn21508; gapfilling)
H+ + Nitrate + ETR-Quinols <=> H2O + Nitrite + ETR-Quinones (rxn21509; gapfilling)
Formate + H+ + ETR-Quinones <=> CO2 + ETR-Quinols (rxn21537; gapfilling)
Cyclic-Alcohols + Quinones <=> Cyclic-Ketones + Reduced-Quinones (rxn21567; gapfilling)
O2 + Progesterone + FERREDOXIN-MONOMER <=> H2O + 15beta-Hydroxyprogesterone + OX-FERREDOXIN (rxn21568; gapfilling)
UDP-xylose + Glc-EGF-like-domain <=> UDP + Xyl-Glc-EGF-like-domain (rxn21569; gapfilling)
CoA + 3-(4-hydroxyphenyl)-3-keto-propanoyl-CoA <=> Acetyl-CoA + 4-Hydroxybenzoyl-CoA (rxn21573; gapfilling)
1-phenyl-7-(3,4-dihydroxyphenyl)-hepta-1,3-dien-5-one <=> 6 H+ + 1H-phenalen-1-one, 2,6-dihydroxy-9-phenyl- (rxn21574; gapfilling)
2-hydroxy-9-phenyl-phenalen-1-one => 1H-phenalen-1-one, 2,6-dihydroxy-9-phenyl- (rxn21575; gapfilling)
1-phenyl-7-(3,4-dihydroxyphenyl)-hepta-1,3-dien-5-one <=> 2 H+ + 4-[(4E,6E)-3-oxo-7-phenylhepta-4,6-dien-1-yl]cyclohexa-3,5-diene-1,2-dione (rxn21576; gapfilling)
4-[(4E,6E)-3-oxo-7-phenylhepta-4,6-dien-1-yl]cyclohexa-3,5-diene-1,2-dione <=> 2-hydroxy-9-phenyl-phenalen-1-one (rxn21577; gapfilling)
(4E,6E)-1-(4-hydroxyphenyl)-7-phenylhepta-4,6-dien-3-one => 1-phenyl-7-(3,4-dihydroxyphenyl)-hepta-1,3-dien-5-one (rxn21578; gapfilling)